Reaction: taxa-4(20),11-dien-5alpha-ol + H(+) + O2 + NADPH = taxa-4(20),11-dien-5alpha,13alpha-diol + NADP(+) + H2O
Mass and charge balanced.
Compounds:
- taxa-4(20),11-dien-5alpha-ol (MNXM1295; chebi:30038), C20H32O, charge 0, SMILES C=C1[C@H]2C[C@@H]3CCC(C)=C(CC[C@]2(C)CC[C@@H]1O)C3(C)C
- H(+) (MNXM1; mnx:PROTON), H, charge 1, SMILES [H+]
- O2 (MNXM735438; chebi:15379), O2, charge 0, SMILES O=O
- NADPH (MNXM738702; chebi:57783), C21H26N7O17P3, charge -4, SMILES NC(=O)C1=CN([C@@H]2O[C@H](COP(=O)([O-])OP(=O)([O-])OC[C@H]3O[C@@H](N4C=NC5=C4N=CN=C5N)[C@H](OP(=O)([O-])[O-])[C@@H]3O)[C@@H](O)[C@H]2O)C=CC1
- taxa-4(20),11-dien-5alpha,13alpha-diol (MNXM3100; chebi:30041), C20H32O2, charge 0, SMILES C=C1[C@H]2C[C@@H]3C[C@H](O)C(C)=C(CC[C@]2(C)CC[C@@H]1O)C3(C)C
- NADP(+) (MNXM5; chebi:58349), C21H25N7O17P3, charge -3, SMILES NC(=O)C1=CC=C[N+]([C@@H]2O[C@H](COP(=O)([O-])OP(=O)([O-])OC[C@H]3O[C@@H](N4C=NC5=C4N=CN=C5N)[C@H](OP(=O)([O-])[O-])[C@@H]3O)[C@@H](O)[C@H]2O)=C1
- H2O (WATER; mnx:WATER), H2O, charge 0, SMILES [H]O[H]

The same reaction in each source database:
- ModelSEED: NADPH + O2 + H+ + Taxa-4(20),11(12)-dien-5alpha-ol = H2O + NADP + Taxa-4(20),11(12)-dien-5alpha,13alpha-diol

Names: Taxa-4(20),11-dien-5alpha-ol,NADPH:oxygen oxidoreductase (13alpha-hyroxylating); (13alpha-hyroxylating); R06308; Taxa-4(20),11-dien-5alpha-ol,NADPH:oxygen oxidoreductase; taxa-4(20),11-dien-5alpha-ol,NADPH:oxygen oxidoreductase (13alpha-hydroxylating); taxane 13alpha-hydroxylase
EC numbers: 1.14.13.77 (Transferred entry: 1.14.14.106)
Source identifiers: ModelSEED rxn04181
MetaNetX MNXR149486
